Ketoaldehyde (cpd01323) in ModelSEED biochemistry

formula C2HO2R, charge 0, mass 58.0; SMILES *C(=O)C=O

Synonyms: 2-oxo aldehydes

KEGG C01928; ChEBI 27659

Consumed in:
- H2O + NADP + Ketoaldehyde <=> NADPH + 2 H+ + a 2-oxocarboxylate (rxn49190)
- H2O + NAD + Ketoaldehyde <=> NADH + 2 H+ + a 2-oxocarboxylate (rxn49470)